2-(4,5-dichloro-1H-pyrrole-2-carbonyl)phenol (cpd45989) in ModelSEED biochemistry

formula C11H7Cl2NO2, charge 0, mass 256.088; SMILES O=C(c1cc(Cl)c(Cl)[nH]1)c1ccccc1O; InChIKey IZFHIEMNQOKFKB-UHFFFAOYSA-N

MetaCyc CPD-24077

Formed in:
- a 7-(4,5-dichloro-1H-pyrrol-2-yl)-3,5-dihydroxy-7-oxoheptanoyl-[PltL prolyl-carrier protein] <=> 2 H2O + ACP + 2-(4,5-dichloro-1H-pyrrole-2-carbonyl)phenol (rxn58007)
Consumed in:
- 2 O2 + H+ + 2 Cl- + 2 FADH2 + 2-(4,5-dichloro-1H-pyrrole-2-carbonyl)phenol => 4 H2O + 2 FAD + pyrrolomycin C (rxn58848)